GMP biosynthesis via salvage pathway in Mesorhizobium japonicum (strain LMG 29417 / CECT 9101 / MAFF 303099) (Mesorhizobium loti (strain MAFF 303099))

Class: Purine metabolism

Sub-pathway: GMP from guanine
Step 1 of 1: Xanthine-guanine phosphoribosyltransferase, gene gpt (mll0141), UniProt Q98NH3, EC 2.4.2.-, 2.4.2.22
  guanine + 5-phospho-alpha-D-ribose 1-diphosphate => GMP + diphosphate [RHEA:25424]
  xanthine + 5-phospho-alpha-D-ribose 1-diphosphate => XMP + diphosphate [RHEA:10800]
  hypoxanthine + 5-phospho-alpha-D-ribose 1-diphosphate => IMP + diphosphate [RHEA:17973]
  Cofactors: Mg(2+)
  Location: Cell inner membrane; Peripheral membrane protein
  Evidence for the pathway: by sequence model
